BMX: innate immunity interactions
Curated in InnateDB. Organism: Homo sapiens.

- APP interacts with BMX (physical association). protein array, PMID 21832049
- BCAR1 physically interacts with BMX (physical interaction). coimmunoprecipitation, umbilical vein endothelial cell line, PMID 15207703; unspecified method, PMID 22974441
- BMX interacts with IKBKAP (physical association). anti tag coimmunoprecipitation, embryonic kidney cell line, PMID 18303054; affinity chromatography technology, PMID 18303054
- BMX interacts with STAT3 (physical association). affinity chromatography technology, PMID 10688651; two hybrid, PMID 25416956
- BMX interacts with TNFRSF1B (physical association). coimmunoprecipitation, endothelial cell, umbilical vein endothelial cell line, PMID 12370298
- BMX physically interacts with FAS (physical interaction). coimmunoprecipitation, umbilical vein endothelial cell line, PMID 15207703
- BMX physically interacts with RAP1A (physical interaction). antibody array, umbilical vein endothelial cell line, PMID 15207703; coimmunoprecipitation, umbilical vein endothelial cell line, PMID 15207703
- Phosphorylation of BMX by BMX (phosphorylation; BMX as enzyme, BMX as enzyme target). in-gel kinase assay, macrophage, peripheral blood mononuclear cell, PMID 18025155